Isopentenyl diphosphate biosynthesis via DXP pathway in Phocaeicola vulgatus (strain ATCC 8482 / DSM 1447 / JCM 5826 / CCUG 4940 / NBRC 14291 / NCTC 11154) (Bacteroides vulgatus)

Class: Isoprenoid biosynthesis

Sub-pathway: isopentenyl diphosphate from 1-deoxy-D-xylulose 5-phosphate
Step 1 of 6: 1-deoxy-D-xylulose 5-phosphate reductoisomerase, gene dxr (BVU_1651), UniProt A6L0W8, EC 1.1.1.267
  1-deoxy-D-xylulose 5-phosphate + NADPH + H(+) => 2-C-methyl-D-erythritol 4-phosphate + NADP(+) [RHEA:13717]
  Cofactors: Mg(2+), Mn(2+)
  Evidence for the pathway: by sequence model
Step 2 of 6: 2-C-methyl-D-erythritol 4-phosphate cytidylyltransferase, gene ispD (BVU_0472), UniProt A6KXL8, EC 2.7.7.60
  2-C-methyl-D-erythritol 4-phosphate + CTP + H(+) = 4-CDP-2-C-methyl-D-erythritol + diphosphate [RHEA:13429]
  Evidence for the pathway: by sequence model
Step 3 of 6: 4-diphosphocytidyl-2-C-methyl-D-erythritol kinase, gene ispE (BVU_3466), UniProt A6L5X6, EC 2.7.1.148
  4-CDP-2-C-methyl-D-erythritol + ATP = 4-CDP-2-C-methyl-D-erythritol 2-phosphate + ADP + H(+) [RHEA:18437]
  Evidence for the pathway: by sequence model
Step 4 of 6: 2-C-methyl-D-erythritol 2,4-cyclodiphosphate synthase, gene ispF (BVU_1639), UniProt A6L0V6, EC 4.6.1.12
  4-CDP-2-C-methyl-D-erythritol 2-phosphate = 2-C-methyl-D-erythritol 2,4-cyclic diphosphate + CMP [RHEA:23864]
  Cofactors: a divalent metal cation
  Evidence for the pathway: by sequence model
Step 5 of 6: 4-hydroxy-3-methylbut-2-en-1-yl diphosphate synthase (flavodoxin), gene ispG (BVU_1415), UniProt A6L089, EC 1.17.7.3
  (2E)-4-hydroxy-3-methylbut-2-enyl diphosphate + oxidized [flavodoxin] + H2O + 2 H(+) = 2-C-methyl-D-erythritol 2,4-cyclic diphosphate + reduced [flavodoxin] [RHEA:43604]
  Cofactors: [4Fe-4S] cluster
  Evidence for the pathway: by sequence model
Step 6 of 6: 4-hydroxy-3-methylbut-2-enyl diphosphate reductase, gene ispH (BVU_1936), UniProt A6L1P5, EC 1.17.7.4
  isopentenyl diphosphate + 2 oxidized [2Fe-2S]-[ferredoxin] + H2O = (2E)-4-hydroxy-3-methylbut-2-enyl diphosphate + 2 reduced [2Fe-2S]-[ferredoxin] + 2 H(+) [RHEA:24488]
  dimethylallyl diphosphate + 2 oxidized [2Fe-2S]-[ferredoxin] + H2O = (2E)-4-hydroxy-3-methylbut-2-enyl diphosphate + 2 reduced [2Fe-2S]-[ferredoxin] + 2 H(+) [RHEA:24825]
  Cofactors: [4Fe-4S] cluster
  Evidence for the pathway: by sequence model
